One subsystem of Chang2011_MetabolicNetworkReconstruction_ChlamydomonasReinhardtii (BioModels MODEL1106200000), a genome-scale metabolic model of Chlamydomonas reinhardtii: 1 reaction.

- L-Asparagine => protein-linked asparagine residue (N-glycosylation site) + H2O in the cytosol. incorporation of asn-L residue into a protein, no gene assigned.

Subsystem: Protein synthesis